PCYOX1L (Homo sapiens): relations recorded in Comparative Toxicogenomics Database

PCYOX1L is affected by 2,3,7,8-tetrachlorodibenzodioxine [PMID 20106945, 21632981, 33387578]; 2,4,6-tribromophenol [PMID 31675489]; 2,4-dibromophenyl 2,4,6-tribromophenyl ether [PMID 31675489]; 3,3',5,5'-tetrabromobisphenol A [PMID 31675489]; N(alpha)-methyl-L-tryptophan [PMID 31054353]; Selenium [PMID 19244175]; T-2 toxin [PMID 31863870]; Vitamin E [PMID 19244175]; acrolein [PMID 32699268]; acrylamide [PMID 32763439]; all-trans-retinoic acid [PMID 33167477]; alpha phellandrene [PMID 25075043]; alpha-pinene [PMID 32699268]; aristolochic acid A [PMID 33212167]; benzo[a]pyrene [PMID 26238291, 30157460]; bisphenol A [PMID 31601247]; cadmium atom [PMID 24376830, 35301059]; carbamazepine [PMID 25979313]; cisplatin [PMID 27392435, 27594783]; cyclosporin A [PMID 20106945]; decabromodiphenyl ether [PMID 31675489]; deoxynivalenol [PMID 31863870, 35307453]; doxorubicin [PMID 29803840]; fulvestrant [PMID 31601247]; ivermectin [PMID 32959892].
PCYOX1L is affected by menadione [PMID 20044591]; ozone [PMID 32699268]; silicon dioxide [PMID 25895662]; sunitinib [PMID 31533062]; tert-butyl hydroperoxide [PMID 15336504]; testosterone [PMID 33359661]; trichostatin A [PMID 24935251, 28542535]; valproic acid [PMID 19101580, 24935251, 25979313, 29154799]; volatile organic compound [PMID 32699268].